6S methyltransferase and RG-containing Sm proteins complex

Organism: Homo sapiens

Subunits
Methylosome subunit pICln (CLNS1A, UniProt P54105). The interaction with Sm proteins inhibits their assembly on U RNA and interferes with snRNP biogenesis. Inhibits the binding of survival motor neuron protein (SMN) to Sm proteins. May participate in cellular volume control by activation of a swelling-induced chloride conductance pathway
Small nuclear ribonucleoprotein-associated proteins B and B' (SNRPB, UniProt P14678). Core component of the spliceosomal U1, U2, U4 and U5 small nuclear ribonucleoproteins (snRNPs), the building blocks of the spliceosome. Thereby, plays an important role in the splicing of cellular pre-mRNAs. Most spliceosomal snRNPs contain a common set of Sm proteins SNRPB, SNRPD1, SNRPD2, SNRPD3, SNRPE, SNRPF and SNRPG that assemble in an heptameric protein ring on the Sm site of the small nuclear RNA to form the core snRNP. As part of the U7 snRNP it is involved in histone 3'-end processing.
Small nuclear ribonucleoprotein Sm D1 (SNRPD1, UniProt P62314). Core component of the spliceosomal U1, U2, U4 and U5 small nuclear ribonucleoproteins (snRNPs), the building blocks of the spliceosome. Thereby, plays an important role in the splicing of cellular pre-mRNAs. Most spliceosomal snRNPs contain a common set of Sm proteins SNRPB, SNRPD1, SNRPD2, SNRPD3, SNRPE, SNRPF and SNRPG that assemble in an heptameric protein ring on the Sm site of the small nuclear RNA to form the core snRNP. May act as a charged protein scaffold to promote snRNP assembly or strengthen snRNP-snRNP interactions through nonspecific electrostatic contacts with RNA.
Small nuclear ribonucleoprotein Sm D2 (SNRPD2, UniProt P62316). Core component of the spliceosomal U1, U2, U4 and U5 small nuclear ribonucleoproteins (snRNPs), the building blocks of the spliceosome. Thereby, plays an important role in the splicing of cellular pre-mRNAs. Most spliceosomal snRNPs contain a common set of Sm proteins SNRPB, SNRPD1, SNRPD2, SNRPD3, SNRPE, SNRPF and SNRPG that assemble in an heptameric protein ring on the Sm site of the small nuclear RNA to form the core snRNP.
Small nuclear ribonucleoprotein Sm D3 (SNRPD3, UniProt P62318). Core component of the spliceosomal U1, U2, U4 and U5 small nuclear ribonucleoproteins (snRNPs), the building blocks of the spliceosome. Thereby, plays an important role in the splicing of cellular pre-mRNAs. Most spliceosomal snRNPs contain a common set of Sm proteins SNRPB, SNRPD1, SNRPD2, SNRPD3, SNRPE, SNRPF and SNRPG that assemble in an heptameric protein ring on the Sm site of the small nuclear RNA to form the core snRNP. As part of the U7 snRNP it is involved in histone 3'-end processing.
Small nuclear ribonucleoprotein E (SNRPE, UniProt P62304). Core component of the spliceosomal U1, U2, U4 and U5 small nuclear ribonucleoproteins (snRNPs), the building blocks of the spliceosome. Thereby, plays an important role in the splicing of cellular pre-mRNAs. Most spliceosomal snRNPs contain a common set of Sm proteins SNRPB, SNRPD1, SNRPD2, SNRPD3, SNRPE, SNRPF and SNRPG that assemble in an heptameric protein ring on the Sm site of the small nuclear RNA to form the core snRNP. As part of the U7 snRNP it is involved in histone 3'-end processing. May indirectly play a role in hair development.
Small nuclear ribonucleoprotein F (SNRPF, UniProt P62306). Core component of the spliceosomal U1, U2, U4 and U5 small nuclear ribonucleoproteins (snRNPs), the building blocks of the spliceosome. Thereby, plays an important role in the splicing of cellular pre-mRNAs. Most spliceosomal snRNPs contain a common set of Sm proteins SNRPB, SNRPD1, SNRPD2, SNRPD3, SNRPE, SNRPF and SNRPG that assemble in an heptameric protein ring on the Sm site of the small nuclear RNA to form the core snRNP. As part of the U7 snRNP it is involved in histone 3'-end processing.
Small nuclear ribonucleoprotein G (SNRPG, UniProt P62308). Core component of the spliceosomal U1, U2, U4 and U5 small nuclear ribonucleoproteins (snRNPs), the building blocks of the spliceosome. Thereby, plays an important role in the splicing of cellular pre-mRNAs. Most spliceosomal snRNPs contain a common set of Sm proteins SNRPB, SNRPD1, SNRPD2, SNRPD3, SNRPE, SNRPF and SNRPG that assemble in an heptameric protein ring on the Sm site of the small nuclear RNA to form the core snRNP. Appears to function in the U7 snRNP complex that is involved in histone 3'-end processing.